Organism: Homo sapiens
Source: DisGeNet, disease

Members (2):
PAX5, SETD2

Category: LEUKEMIA, T-CELL ACUTE LYMPHOBLASTIC, SUSCEPTIBILITY TO